MNXR154492: 1-9-Octadecenoyl-sn-glycerol-3-phosphate O-acyltransferase (C18:0) (CoA Substrate)

Reaction: 1-9-octadecenoyl-2-octadecanoyl-sn-glycerol-3-phosphate + CoA = octadecanoyl-CoA + 1-octadec-9-enoyl-sn-glycerol 3-phosphate
Not balanced or not checked.
Compounds:
- 1-9-octadecenoyl-2-octadecanoyl-sn-glycerol-3-phosphate (MNXM1093554; biggM:pa1819Z180)
- CoA (MNXM727276; chebi:57287), C21H32N7O16P3S, charge -4, SMILES CC(C)(COP(=O)([O-])OP(=O)([O-])OC[C@H]1O[C@@H](N2C=NC3=C2N=CN=C3N)[C@H](O)[C@@H]1OP(=O)([O-])[O-])[C@@H](O)C(=O)NCCC(=O)NCCS
- octadecanoyl-CoA (MNXM1104352; chebi:57394), C39H66N7O17P3S, charge -4, SMILES CCCCCCCCCCCCCCCCCC(=O)SCCNC(=O)CCNC(=O)[C@H](O)C(C)(C)COP(=O)([O-])OP(=O)([O-])OC[C@H]1O[C@@H](N2C=NC3=C2N=CN=C3N)[C@H](O)[C@@H]1OP(=O)([O-])[O-]
- 1-octadec-9-enoyl-sn-glycerol 3-phosphate (MNXM145555; biggM:1odec9eg3p)

The same reaction in each source database:
- BiGG AGPATCOA_OLE_STC_c (1-9-Octadecenoyl-sn-glycerol-3-phosphate O-acyltransferase (C18:0) (CoA Substrate)): Coenzyme A + 1-9-octadecenoyl-2-octadecanoyl-sn-glycerol-3-phosphate = 1-octadec-9-enoyl-sn-glycerol 3-phosphate + Octadecanoyl-coa
